Network: HSD11B2 deficiency in steroid hormone biosynthesis
KEGG network element N00773, Homo sapiens
Type: Variant

Definition:
Progesterone -- CYP17A1 >> CYP21A2 >> CYP11B1/2 -> Cortisol -- HSD11B2* // Cortisone

Steps:
1. Progesterone is converted or moved to Cortisol by CYP17A1, then CYP21A2, then CYP11B1/2 (CYP11B1, CYP11B2).
2. The mutant HSD11B2* fails to convert Cortisol to Cortisone.

Variants:
- 3291v1 (HSD11B2*)  HSD11B2 deficiency

Metabolites:
- Progesterone (C00410)
- Cortisol (C00735)
- Cortisone (C00762)

Genes:
- CYP17A1; cytochrome P450 family 17 subfamily A member 1 (GeneID 1586)
- CYP21A2; cytochrome P450 family 21 subfamily A member 2 (GeneID 1589)
- CYP11B1; cytochrome P450 family 11 subfamily B member 1 (GeneID 1584)
- CYP11B2; cytochrome P450 family 11 subfamily B member 2 (GeneID 1585)
- HSD11B2; hydroxysteroid 11-beta dehydrogenase 2 (GeneID 3291)

Network maps:
- Steroid hormone biosynthesis (nt06019)

Diseases:
- Apparent mineralocorticoid excess syndrome (H00259)

References:
- Atanasov AG et al. Impaired protein stability of 11beta-hydroxysteroid dehydrogenase type 2: a novel mechanism of apparent mineralocorticoid excess. J Am Soc Nephrol 18:1262-70 (2007) doi:10.1681/ASN.2006111235
